LARP1 (Homo sapiens): relations recorded in Comparative Toxicogenomics Database
This database curates links between chemicals and genes. Its gene-to-gene pairs are inferred by rule, often only because both genes are linked to the same chemical, so the cited papers may not show a direct effect.

LARP1 controls expression of RPL32 [PMID 25940091]; RPS20 [PMID 25940091]; RPS6 [PMID 25940091].
LARP1 has its expression controlled by INS [PMID 28628672]; NOG [PMID 27188386].
LARP1 has its state changed by OGA.
LARP1 is affected by 17beta-estradiol [PMID 23019147, 27026707, 31614463]; 2,4,6-tribromophenol [PMID 31675489]; 2,4-dibromophenyl 2,4,6-tribromophenyl ether [PMID 31675489]; 3-isobutyl-1-methyl-7H-xanthine [PMID 28628672]; 4,4'-sulfonyldiphenol [PMID 34186270]; Amino Acids [PMID 25940091]; Bisphenol B [PMID 34186270]; Delta(9)-tetrahydrocannabinol [PMID 29691375]; FR900359 [PMID 37730182]; N(alpha)-methyl-L-tryptophan [PMID 31054353]; Salinomycin [PMID 19682730]; aflatoxin B1 [PMID 27153756]; aristolochic acid A [PMID 33212167]; benzo[a]pyrene [PMID 27901495]; bis(2-chloroethyl) sulfide [PMID 19845377]; bisphenol A [PMID 31675489]; bisphenol F [PMID 28628672, 34186270]; caffeine [PMID 35688186]; cisplatin [PMID 27594783]; cobalt dichloride [PMID 19320972]; coumarin [PMID 35688186]; decabromodiphenyl ether [PMID 31675489]; dexamethasone [PMID 28628672]; dicrotophos [PMID 28302478]; dorsomorphin [PMID 27188386].
LARP1 is affected by doxorubicin [PMID 29803840]; enzyme inhibitor [PMID 23301498]; hexadecanoic acid [PMID 28073184]; indometacin [PMID 28628672]; ivermectin [PMID 32959892]; methyl methanesulfonate [PMID 23649840]; methylmercury chloride [PMID 23103053, 26272509, 27188386]; paracetamol [PMID 21420995]; quercetin [PMID 35688186]; ribonucleotide; sirolimus [PMID 25940091]; sodium arsenite [PMID 30528433]; trichostatin A [PMID 28542535].
LARP1 is in a complex with MTOR; PABPC1 [PMID 26735137]; RPL32; RPS20; RPS6.